3-O-[alpha-D-xylosyl-(1->3)-beta-D-glucosyl]-L-seryl-[EGF-like domain protein] (cpd42734) in ModelSEED biochemistry

Formed in:
- UDP-xylose + 3-O-(beta-D-glucosyl)-L-seryl-[EGF-like domain protein] <=> UDP + H+ + 3-O-[alpha-D-xylosyl-(1->3)-beta-D-glucosyl]-L-seryl-[EGF-like domain protein] (rxn54019)
Consumed in:
- UDP-xylose + 3-O-[alpha-D-xylosyl-(1->3)-beta-D-glucosyl]-L-seryl-[EGF-like domain protein] <=> UDP + H+ + 3-O-[alpha-D-xylosyl-(1->3)-alpha-D-xylosyl-(1->3)-beta-D-glucosyl]-L-seryl-[EGF-like domain protein] (rxn49509)